PIN1P1 (Homo sapiens): relations recorded in Comparative Toxicogenomics Database

PIN1P1 is affected by aflatoxin B1 [PMID 27153756]; copper(II) sulfate [PMID 19549813]; sodium dodecyl sulfate [PMID 31734321].